Biomarkers, Tumor
Homo sapiens, Comparative Toxicogenomics Database, MeSH D014408

Effects on cell and tissue processes:
- Biomarkers, Tumor results in increased macrophage differentiation, in Tumor-Associated Macrophages (PMID 36346222)
- [Biomarkers, Tumor results in increased macrophage differentiation] which results in increased expression of ARG1 mRNA, in Tumor-Associated Macrophages (PMID 36346222)
- [Biomarkers, Tumor results in increased macrophage differentiation] which results in increased expression of CCL2 mRNA, in Tumor-Associated Macrophages (PMID 36346222)
- [Biomarkers, Tumor results in increased macrophage differentiation] which results in increased expression of CCL3 mRNA, in Tumor-Associated Macrophages (PMID 36346222)
- [Biomarkers, Tumor results in increased macrophage differentiation] which results in increased expression of CCL3 protein, in Tumor-Associated Macrophages (PMID 36346222)
- [Biomarkers, Tumor results in increased macrophage differentiation] which results in increased expression of CCR1 mRNA, in Tumor-Associated Macrophages (PMID 36346222)
- [Biomarkers, Tumor results in increased macrophage differentiation] which results in increased expression of CCR1 protein, in Tumor-Associated Macrophages (PMID 36346222)
- [Biomarkers, Tumor results in increased macrophage differentiation] which results in increased expression of CCR5 mRNA, in Tumor-Associated Macrophages (PMID 36346222)
- [Biomarkers, Tumor results in increased macrophage differentiation] which results in increased expression of CCR5 protein, in Tumor-Associated Macrophages (PMID 36346222)
- [Biomarkers, Tumor results in increased macrophage differentiation] which results in increased expression of IL10 mRNA, in Tumor-Associated Macrophages (PMID 36346222)
- [Biomarkers, Tumor results in increased macrophage differentiation] which results in increased expression of IL6 mRNA, in Tumor-Associated Macrophages (PMID 36346222)
- [Biomarkers, Tumor results in increased macrophage differentiation] which results in increased expression of MYC mRNA, in Tumor-Associated Macrophages (PMID 36346222)
